Organism: Mus musculus

Components:
- Wdr5 (WD repeat-containing protein 5, UniProt P61965)
- Yeats2 (YEATS domain-containing protein 2, UniProt Q3TUF7)
- Zzz3 (ZZ-type zinc finger-containing protein 3, UniProt Q6KAQ7)
- Tada2a (Transcriptional adapter 2-alpha, UniProt Q8CHV6)
- Kat14 (Cysteine-rich protein 2-binding protein, UniProt Q8CID0)
- Tada3 (Transcriptional adapter 3, UniProt Q8R0L9)
- Dr1 (Protein Dr1, UniProt Q91WV0)
- Mbip (MAP3K12-binding inhibitory protein 1, UniProt Q99LQ1)
- Sgf29 (SAGA-associated factor 29, UniProt Q9DA08)
- Kat2a (Histone acetyltransferase KAT2A, UniProt Q9JHD2)

EC: 2.3.1.48
Rhea reactions: RHEA:21992
Evidence: biological system reconstruction evidence based on inference from background scientific knowledge used in manual assertion (ECO:0005547)
References: PMID 18838386, PMID 22055187, PMID 19936620, PMID 26468280, PMID 19103755, PMID 20562830

Complex: GCN5-containing ATAC complex
Complex Portal accession: CPX-1025
Also called: Ada2a-containing complex; Ada2/Gcn5/Ada3 transcription activator complex; Kat2a-containing ATAC complex; ATAC complex; G-ATAC complex; Ada two A containing complex

A histone acetyl transferase complex that plays a role in regulation of transcription of a specific group of genes by increasing the decompaction of chromatin to facilitate the access of transcription factors to promoter regions. It preferentially acetylates a single residue of Histone H3 (Lys-14) and only weakly acetylates Histone H4. Recruited to the promoters of the IE (immediate early) gene Fos (P01101), Fosl1 (P48755), Egr1 (P08046). The complex also regulates the activity of non-histone targets and orchestrates mitotic progression by regulating Cyclin A degradation through acetylation.Cyclin A/Cdk2 kinase is essential for correct centrosome formation and inhibits Sirt2 (Q8VDQ8) function.

Properties: Kat14 and Mbip stabilize each other and may function as a scaffold for the complex.

Gene Ontology: cis-regulatory region sequence-specific DNA binding (GO:0000987); RNA polymerase II-specific DNA-binding transcription factor binding (GO:0061629); regulation of transcription from RNA polymerase II promoter (GO:0006357); ATAC complex (GO:0140672); histone acetyltransferase activity (H3-K14 specific) (GO:0036408); regulation of embryonic development (GO:0045995); regulation of cell division (GO:0051302); regulation of cell cycle (GO:0051726); regulation of tubulin deacetylation (GO:0090043); mitotic spindle (GO:0072686); core promoter sequence-specific DNA binding (GO:0001046); regulation of transcription, DNA-templated (GO:0006355)